Category: TRAFAC class dynamin-like GTPase superfamily, IRG
Organism: Homo sapiens
Source: UniProt family, family

Members (3):
1. IRGC, IRGM, IRGQ